# GAMT deficiency
KEGG variant 2593v1, Homo sapiens
Type: Loss of function
Gene: GAMT  guanidinoacetate N-methyltransferase isoform a

[Variations]
  mutations; OmimVar: 601240

[Networks]
  Glycine, serine and arginine metabolism (nt06033)

[Diseases]
  Cerebral creatine deficiency syndrome (H00849)

[References]
  Stockler S et al. Guanidinoacetate methyltransferase deficiency: the first inborn error of creatine metabolism in man. Am J Hum Genet 58:914-22 (1996) PMID:8651275
